fatty acid β-oxidation III (unsaturated, odd number)

Organism: Mus musculus
Source: MouseCyc (gene list; steps from MetaCyc)

Reactions in order:
1. a (3Z)-3-enoyl-CoA => a (2E)-2-enoyl-CoA (EC 5.3.3.8; ENOYL-COA-DELTA-ISOM-RXN)

Genes (3): Eci2, Ehhadh, Eci1

Identifier: PWY-5137
Synonyms: fatty acid β-oxidation III (unsaturated, odd number)
Pathway class: Fatty Acid Degradation
Expected taxonomic range: Bacteria; Archaea; Eukaryota
